Curated chemical-gene interactions, Comparative Toxicogenomics Database
Organism: Rattus norvegicus

The compound analog results in increased activity of protein:
- Cyp1a1, Cyp1a2 (PMID 9545601)

The compound analog results in increased expression of mRNA:
- Cyp1a1, Cyp1a2 (PMID 9545601)

The compound analog results in increased expression of protein:
- Cyp1a1, Cyp1a2 (PMID 9545601)

Compound: nitroaniline (MeSH C008625)
